Pathway: N-acetylneuraminate degradation
Organism: Enterobacter sp. (strain 638)

Class: Amino-sugar metabolism

Sub-pathway: D-fructose 6-phosphate from N-acetylneuraminate
Step 1 of 5: N-acetylneuraminate lyase, gene nanA (Ent638_3661), UniProt A4WF38, EC 4.1.3.3
  aceneuramate = aldehydo-N-acetyl-D-mannosamine + pyruvate [RHEA:23296]
  Location: Cytoplasm
  Function: Catalyzes the reversible aldol cleavage of N-acetylneuraminic acid (sialic acid; Neu5Ac) to form pyruvate and N-acetylmannosamine (ManNAc) via a Schiff base intermediate.
  Evidence for the pathway: by sequence model
Step 3 of 5: N-acetylmannosamine-6-phosphate 2-epimerase, gene nanE (Ent638_3230), UniProt A4WDW4, EC 5.1.3.9
  an N-acyl-D-mannosamine 6-phosphate => an N-acyl-D-glucosamine 6-phosphate [RHEA:23932]
  aldehydo-N-acetyl-D-mannosamine 6-phosphate => N-acetyl-D-glucosamine 6-phosphate [RHEA:25257]
  Function: Epimerase involved in the degradation of sialic acid. Converts N-acetylmannosamine-6-phosphate (ManNAc-6-P) to N-acetylglucosamine-6-phosphate (GlcNAc-6-P).
  Evidence for the pathway: by sequence model
Step 5 of 5: Glucosamine-6-phosphate deaminase, gene nagB (Ent638_1193), UniProt A4W844, EC 3.5.99.6
  alpha-D-glucosamine 6-phosphate + H2O = beta-D-fructose 6-phosphate + NH4(+) [RHEA:12172]
  Regulation: Allosterically activated by N-acetylglucosamine 6-phosphate (GlcNAc6P).
  Function: Catalyzes the reversible isomerization-deamination of glucosamine 6-phosphate (GlcN6P) to form fructose 6-phosphate (Fru6P) and ammonium ion.
  Evidence for the pathway: by sequence model
